Curated chemical-gene interactions, Comparative Toxicogenomics Database (part 1 of 2)
Organism: Rattus norvegicus

The compound results in increased expression of protein:
- Inpp5d, Irak3, Socs1, Tollip (PMID 25780291)
- Adipoq, Pecam1, Thbd (PMID 19038792)
- Crp, Tnf (PMID 25571633)
- Bcl2l1 (PMID 20357190)
- Ftmt (PMID 27097841)
- Hmox1 (PMID 12352873)
- Il10 (PMID 20056245)
- Nos3 (PMID 15821039)

The compound results in decreased expression of protein:
- Casp3, Ccl2, Rela, Tp53 (PMID 20357190)
- Hmox1, Ptgs2 (PMID 16316349)
- Nos2 (PMID 16309587)
- Tgfb1 (PMID 21163135)

The compound results in decreased expression of mRNA:
- Cxcl1, Cxcl2, Ifng, Il1b, Tnf (PMID 25780291)
- Il6 (PMID 17660127)
- Ptgs2 (PMID 25343247)

The compound results in decreased phosphorylation of protein:
- Irf3, Nfkbia, Rela (PMID 25780291)
- Mapk8, Stat1 (PMID 22237591)

The compound results in increased phosphorylation of protein:
- Akt1 (PMID 19171794)
- Nos3 (PMID 19038792)
- Rela (PMID 25343247)
- Stat3 (PMID 22237591)

The compound results in decreased activity of protein:
- Casp3 (PMID 22237591)
- Cat (PMID 20667508)
- Hmox1 (PMID 16316349)
- Mpo (PMID 17660127)

The compound affects the expression of protein:
- Gja1, Nppb (PMID 24708733)
- Hmox1, Nfe2l2 (PMID 23704825)

The compound results in decreased secretion of protein:
- Ccl2, Crp (PMID 20667508)
- Il6 (PMID 25343247)

The compound results in increased activity of protein:
- Casp3 (PMID 27097841)
- Hmox1 (PMID 12352873)

The compound affects the expression of mRNA:
- Hmox1, Nfe2l2 (PMID 23704825)

The compound results in increased expression of mRNA:
- Hmox1 (PMID 18165777)
- Il10 (PMID 20056245)

The compound results in increased secretion of protein:
- Il10 (PMID 21129280)
- Tgfb1 (PMID 23525258)

The compound results in increased expression of:
- Hmox1 (PMID 21129280)

Interactions in context:
- the compound inhibits the reaction [Dietary Fats results in decreased expression of ADIPOQ protein] (PMID 25959017)
- the compound inhibits the reaction [Dietary Fats results in decreased expression of and results in decreased secretion of ADIPOQ protein] (PMID 22193921)
- the compound inhibits the reaction [Streptozocin results in decreased expression of ADIPOQ protein] (PMID 22675305)
- [the compound results in increased expression of HMOX1 protein] which results in increased expression of ADIPOQ protein (PMID 17906103, 18334666)
- [the compound results in increased expression of HMOX1 protein] which results in increased secretion of ADIPOQ protein (PMID 18334666)
- stannous mesoporphyrin inhibits the reaction [the compound inhibits the reaction [Dietary Fats results in decreased expression of and results in decreased secretion of ADIPOQ protein]] (PMID 22193921)
- tin protoporphyrin IX inhibits the reaction [the compound inhibits the reaction [Dietary Fats results in decreased expression of ADIPOQ protein]] (PMID 25959017)
- [the compound co-treated with Streptozocin] results in increased phosphorylation of AKT1 protein (PMID 16595661)
- the compound inhibits the reaction [Streptozocin results in decreased phosphorylation of AKT1 protein] (PMID 22675305)
- the compound promotes the reaction [Oxygen deficiency results in increased phosphorylation of AKT1 protein] (PMID 24658657)
- [the compound results in increased expression of HMOX1 protein] which results in increased phosphorylation of AKT1 protein (PMID 17906103)
- tin mesoporphyrin inhibits the reaction [[the compound co-treated with Streptozocin] results in increased phosphorylation of AKT1 protein] (PMID 16595661)
- tin protoporphyrin IX inhibits the reaction [the compound promotes the reaction [Oxygen deficiency results in increased phosphorylation of AKT1 protein]] (PMID 24658657)
- the compound inhibits the reaction [Streptozocin results in decreased expression of BCL2L1 protein] (PMID 16595661)
- [the compound results in increased expression of HMOX1 protein] which results in increased expression of BCL2L1 mRNA (PMID 12352873)
- [the compound results in increased expression of HMOX1 protein] which results in increased expression of BCL2L1 protein (PMID 17906103)
- tin mesoporphyrin inhibits the reaction [the compound inhibits the reaction [Streptozocin results in decreased expression of BCL2L1 protein]] (PMID 16595661)
- zinc protoporphyrin inhibits the reaction [the compound results in increased expression of BCL2L1 protein] (PMID 20357190)
- the compound inhibits the reaction [Glucose results in increased cleavage of CASP3 protein] (PMID 24810525)
- the compound results in decreased cleavage of and results in decreased activity of CASP3 protein (PMID 22111038)
- zinc protoporphyrin inhibits the reaction [the compound results in decreased expression of CASP3 protein] (PMID 20357190)
- the compound inhibits the reaction [Streptozocin results in decreased expression of CAT protein] (PMID 15821039)
- the compound inhibits the reaction [Dietary Fats results in increased secretion of CCL2 protein] (PMID 22193921)
- the compound inhibits the reaction [Indomethacin results in increased expression of CCL2 mRNA] (PMID 23892052)
- stannous mesoporphyrin inhibits the reaction [the compound inhibits the reaction [Dietary Fats results in increased secretion of CCL2 protein]] (PMID 22193921)
- stannous mesoporphyrin inhibits the reaction [the compound results in decreased secretion of CCL2 protein] (PMID 20667508)
- zinc protoporphyrin inhibits the reaction [the compound results in decreased expression of CCL2 protein] (PMID 20357190)
- the compound inhibits the reaction [Dietary Fats results in increased expression of CD34 protein] (PMID 25959017)
- the compound inhibits the reaction [Dietary Fats results in increased expression of CRP protein] (PMID 25959017)
- tin protoporphyrin IX inhibits the reaction [the compound inhibits the reaction [Dietary Fats results in increased expression of CRP protein]] (PMID 25959017)
- the compound inhibits the reaction [Lipopolysaccharides results in increased expression of CXCL10 mRNA] (PMID 20861358)
- tin mesoporphyrin inhibits the reaction [the compound affects the expression of GJA1 protein] (PMID 24708733)
- the compound promotes the reaction [Oxygen deficiency results in increased phosphorylation of GSK3B protein] (PMID 24658657)
- tin protoporphyrin IX inhibits the reaction [the compound promotes the reaction [Oxygen deficiency results in increased phosphorylation of GSK3B protein]] (PMID 24658657)
- [the compound co-treated with ethyl 6-(N-(2-chloro-4-fluorophenyl)sulfamoyl)cyclohex-1-ene-1-carboxylate] results in increased expression of HMOX1 mRNA (PMID 25343247)
- [the compound co-treated with Streptozocin] results in increased activity of HMOX1 protein (PMID 16595661)
- [the compound co-treated with Streptozocin] results in increased expression of HMOX1 protein (PMID 16595661)
- the compound inhibits the reaction [Carbon Tetrachloride results in decreased expression of HMOX1 protein] (PMID 21055838)
- the compound inhibits the reaction [Cyclosporine results in decreased expression of HMOX1 protein] (PMID 16181108)
- the compound inhibits the reaction [Dietary Fats results in decreased expression of HMOX1 protein] (PMID 22193921, 25959017)
- the compound inhibits the reaction [Glucose results in decreased activity of HMOX1 protein] (PMID 24810525)
- the compound inhibits the reaction [Streptozocin results in decreased expression of and results in decreased activity of HMOX1 protein] (PMID 22675305)
- the compound promotes the reaction [1-Methyl-4-phenylpyridinium results in increased expression of HMOX1 protein] (PMID 27097841)
- the compound promotes the reaction [Glucose results in increased expression of HMOX1 protein] (PMID 24810525)
- the compound promotes the reaction [Lipopolysaccharides results in increased expression of HMOX1 protein] (PMID 25436953)
- the compound promotes the reaction [Losartan results in increased activity of HMOX1 protein] (PMID 19804535)
- the compound promotes the reaction [Losartan results in increased expression of HMOX1 mRNA] (PMID 19804535)
- the compound promotes the reaction [Oxygen deficiency results in increased expression of HMOX1 protein] (PMID 24658657)
- the compound promotes the reaction [Streptozocin results in increased expression of HMOX1 protein] (PMID 19019021)
- the compound results in increased expression of and results in increased activity of HMOX1 protein (PMID 17906103, 18334666, 18437084)
- [the compound results in increased expression of HMOX1 protein] which results in decreased abundance of Superoxides (PMID 18334666)
- [the compound results in increased expression of HMOX1 protein] which results in decreased expression of IL6 protein (PMID 18334666)
- [the compound results in increased expression of HMOX1 protein] which results in decreased expression of NOS2 protein (PMID 17906103)
- [the compound results in increased expression of HMOX1 protein] which results in decreased expression of TNF mRNA (PMID 12352873)
- [the compound results in increased expression of HMOX1 protein] which results in decreased expression of TNF protein (PMID 18334666)
- [the compound results in increased expression of HMOX1 protein] which results in decreased susceptibility to Glucose (PMID 22111038)
- [the compound results in increased expression of HMOX1 protein] which results in decreased susceptibility to Methamphetamine (PMID 19576919)
- [the compound results in increased expression of HMOX1 protein] which results in increased abundance of Bilirubin (PMID 15226216)
- [the compound results in increased expression of HMOX1 protein] which results in increased expression of and results in increased phosphorylation of SOD2 protein (PMID 20935577)
- [the compound results in increased expression of HMOX1 protein] which results in increased expression of IFNG mRNA (PMID 12352873)
- [the compound results in increased expression of HMOX1 protein] which results in increased expression of NOS3 protein (PMID 17906103)
- Methamphetamine promotes the reaction [the compound results in increased expression of HMOX1 protein] (PMID 19576919)
- stannous mesoporphyrin promotes the reaction [the compound inhibits the reaction [Dietary Fats results in decreased expression of HMOX1 protein]] (PMID 22193921)
- tin mesoporphyrin inhibits the reaction [the compound affects the expression of HMOX1 protein] (PMID 24708733)
- tin mesoporphyrin inhibits the reaction [[the compound co-treated with Streptozocin] results in increased activity of HMOX1 protein] (PMID 16595661)
- tin mesoporphyrin inhibits the reaction [[the compound co-treated with Streptozocin] results in increased expression of HMOX1 protein] (PMID 16595661)
- tin protoporphyrin IX inhibits the reaction [the compound inhibits the reaction [Dietary Fats results in decreased expression of HMOX1 protein]] (PMID 25959017)
- tin protoporphyrin IX inhibits the reaction [the compound results in increased activity of HMOX1 protein] (PMID 18437084)
- tin protoporphyrin IX inhibits the reaction [the compound results in increased expression of HMOX1 protein] (PMID 15226216)
- zinc protoporphyrin inhibits the reaction [the compound inhibits the reaction [Glucose results in decreased activity of HMOX1 protein]] (PMID 24810525)
- zinc protoporphyrin inhibits the reaction [the compound promotes the reaction [Glucose results in increased expression of HMOX1 protein]] (PMID 24810525)
- zinc protoporphyrin inhibits the reaction [the compound results in increased expression of HMOX1 mRNA] (PMID 20056245)
- zinc protoporphyrin inhibits the reaction [the compound results in increased expression of HMOX1 protein] (PMID 12352873, 20056245, 20357190)
- the compound inhibits the reaction [Indomethacin results in increased expression of ICAM1 mRNA] (PMID 23892052)
- the compound inhibits the reaction [Lipopolysaccharides results in increased expression of IFNG mRNA] (PMID 20861358)
- the compound inhibits the reaction [Dietary Fats results in increased expression of IL10 protein] (PMID 25959017)
- tin protoporphyrin IX inhibits the reaction [the compound inhibits the reaction [Dietary Fats results in increased expression of IL10 protein]] (PMID 25959017)
- zinc protoporphyrin inhibits the reaction [the compound results in increased expression of IL10 mRNA] (PMID 20056245)
- zinc protoporphyrin inhibits the reaction [the compound results in increased expression of IL10 protein] (PMID 20056245)
- the compound inhibits the reaction [Indomethacin results in increased expression of IL1B mRNA] (PMID 23892052)
- the compound promotes the reaction [Lipopolysaccharides results in increased expression of IL6 protein] (PMID 25436953)
- the compound inhibits the reaction [IRAK1 protein binds to MYD88 protein] (PMID 25780291)
- the compound inhibits the reaction [Indomethacin results in increased activity of MPO protein] (PMID 23892052)
- the compound inhibits the reaction [TLR2 protein binds to MYD88 protein] (PMID 25780291)
- the compound inhibits the reaction [TLR4 protein binds to MYD88 protein] (PMID 25780291)
- the compound inhibits the reaction [TRAF6 protein binds to MYD88 protein] (PMID 25780291)
- the compound inhibits the reaction [Dietary Fats results in increased expression of NOS2 protein] (PMID 22193921)
- the compound inhibits the reaction [Streptozocin results in increased expression of NOS2 protein] (PMID 15821039, 22675305)
- tin mesoporphyrin inhibits the reaction [the compound inhibits the reaction [Streptozocin results in increased expression of NOS2 protein]] (PMID 15821039)
- zinc protoporphyrin inhibits the reaction [the compound results in decreased expression of NOS2 protein] (PMID 20357190)
- the compound inhibits the reaction [Dietary Fats results in decreased phosphorylation of NOS3 protein] (PMID 25959017)
- the compound inhibits the reaction [Streptozocin results in decreased phosphorylation of NOS3 protein] (PMID 22675305)
- stannous mesoporphyrin inhibits the reaction [the compound results in increased phosphorylation of NOS3 protein] (PMID 22193921)
- tin mesoporphyrin inhibits the reaction [the compound results in increased expression of NOS3 protein] (PMID 15821039)
- tin protoporphyrin IX inhibits the reaction [the compound inhibits the reaction [Dietary Fats results in decreased phosphorylation of NOS3 protein]] (PMID 25959017)
- tin mesoporphyrin inhibits the reaction [the compound affects the expression of NPPB protein] (PMID 24708733)
- the compound inhibits the reaction [Lipopolysaccharides results in increased expression of PTGS2 mRNA] (PMID 25343247)
- the compound promotes the reaction [ethyl 6-(N-(2-chloro-4-fluorophenyl)sulfamoyl)cyclohex-1-ene-1-carboxylate results in decreased expression of PTGS2 mRNA] (PMID 25343247)
- ethyl 6-(N-(2-chloro-4-fluorophenyl)sulfamoyl)cyclohex-1-ene-1-carboxylate promotes the reaction [the compound results in decreased expression of PTGS2 mRNA] (PMID 25343247)
- ethyl 6-(N-(2-chloro-4-fluorophenyl)sulfamoyl)cyclohex-1-ene-1-carboxylate inhibits the reaction [the compound results in increased phosphorylation of RELA protein] (PMID 25343247)
- zinc protoporphyrin inhibits the reaction [the compound results in decreased expression of RELA protein] (PMID 20357190)
- the compound inhibits the reaction [Streptozocin results in decreased expression of SLC25A1 protein] (PMID 16595661)
- tin mesoporphyrin inhibits the reaction [the compound inhibits the reaction [Streptozocin results in decreased expression of SLC25A1 protein]] (PMID 16595661)
- the compound inhibits the reaction [Streptozocin results in decreased expression of SLC25A10 protein] (PMID 16595661)
- tin mesoporphyrin inhibits the reaction [the compound inhibits the reaction [Streptozocin results in decreased expression of SLC25A10 protein]] (PMID 16595661)
- the compound inhibits the reaction [Streptozocin results in decreased expression of SLC25A19 protein] (PMID 16595661)
- tin mesoporphyrin inhibits the reaction [the compound inhibits the reaction [Streptozocin results in decreased expression of SLC25A19 protein]] (PMID 16595661)
- the compound inhibits the reaction [Streptozocin results in decreased expression of SLC25A20 protein] (PMID 16595661)
- tin mesoporphyrin inhibits the reaction [the compound inhibits the reaction [Streptozocin results in decreased expression of SLC25A20 protein]] (PMID 16595661)
- the compound inhibits the reaction [Streptozocin results in decreased expression of SLC35B2 protein] (PMID 16595661)
- tin mesoporphyrin inhibits the reaction [the compound inhibits the reaction [Streptozocin results in decreased expression of SLC35B2 protein]] (PMID 16595661)
- the compound inhibits the reaction [Streptozocin results in decreased expression of SOD3 protein] (PMID 15821039)
- tin mesoporphyrin inhibits the reaction [the compound inhibits the reaction [Streptozocin results in decreased expression of SOD3 protein]] (PMID 15821039)

Compound: cobaltiprotoporphyrin (MeSH C007095)
